# coniferyl-aldehyde dehydrogenase
KEGG ortholog K12355
Symbol: REF1
EC: 1.2.1.68

[Reactions catalysed]
  Coniferyl aldehyde + H2O + NAD+ <=> Ferulate + NADH + H+ (R05700)
  Coniferyl aldehyde + H2O + NADP+ <=> Ferulate + NADPH + H+ (R05701)
  Sinapoyl aldehyde + NAD+ + H2O <=> Sinapate + NADH + H+ (R07441)
  Sinapoyl aldehyde + NADP+ + H2O <=> Sinapate + NADPH + H+ (R07442)

[Pathways]
  Phenylpropanoid biosynthesis (map00940)
  Biosynthesis of secondary metabolites (map01110)

[Functional classification]
  Enzymes > 1. Oxidoreductases > 1.2  Acting on the aldehyde or oxo group of donors > 1.2.1  With NAD+ or NADP+ as acceptor > 1.2.1.68  coniferyl-aldehyde dehydrogenase

[Genes in model organisms]
  Arabidopsis thaliana (thale cress): ALDH2C4
  Oryza sativa japonica (Japanese rice): 4326375, 4326376, 4341419

[Cross-references]
  GO: 0050269

[References]
  Skibbe DS et al. Characterization of the aldehyde dehydrogenase gene families of Zea mays and Arabidopsis. Plant Mol Biol 48:751-64 (2002) doi:10.1023/a:1014870429630
  Nair RB et al. The Arabidopsis thaliana REDUCED EPIDERMAL FLUORESCENCE1 gene encodes an aldehyde dehydrogenase involved in ferulic acid and sinapic acid biosynthesis. Plant Cell 16:544-54 (2004) doi:10.1105/tpc.017509
